Golgi apparatus;Nucleoplasm
Organism: Homo sapiens
Source: HPA subcellular, main location

Members (68):
- AJUBA, AKR1E2, ASB13, ASH1L, BHLHA15, C11orf24, C15orf40, C1orf162, CCDC25, CDC123, CDK15, CLSPN, CPEB4, CUX1, CWF19L1, DENND4B, ENPP2, FEM1A, GALNT17, GALNT6, GBA2, GORAB, GOSR2, IFNGR2, IL18, MAB21L4, MAGEA9B, MAPK4, MDFIC, MPPE1, OSBPL11, PFDN6, PIK3R6, PLCB3, POLR1D, PRDM2, PSMD11, RASSF6, RBM20, RCBTB2, RFX2, RHOF, RNF182, RNF224, RPRD1A, RXYLT1, SACM1L, SCOC, SELENOP, SIGLEC15
- SNX31, SPSB4, STH, SYTL2, TMEM132E, TMEM196, TMEM74B, TMEM86A, TRAPPC12, TSPAN3, TSPAN9, USP33, WDR88, ZC3H6, ZNF18, ZNF25, ZNF576, ZNF75D